Text mining of the figure suggests these Homo sapiens genes: H19, DANCR, HOTAIR, MIR675, FOXC2, CTNNB1, SMAD7, BMP2, GDF5, SMAD3, HDAC4, HDAC5, RUNX2
Text mining of the figure suggests these Mus musculus genes: H19, Dancr, Hotair, Foxc2, Ctnnb1, Smad7, Bmp2, Gdf5, Smad3, Hdac4, Runx2

Caption: Different molecular pathways of lncRNAs in osteogenic differentiation. Various lncRNAs, such as H19, MALAT1, HOTAIR, and MSC-AS1, regulate osteogenic differentiation via targeting miRNAs. (A) H19 actively regulates the Wnt signaling pathway by inhibiting the binding of miR-141 and miR-22 to β-catenin (). (B) DANCR regulates osteogenic differentiation via targeting the Wnt signaling pathway. However, the specific factors regulated by DANCR have not yet been identified (). (C) MSC-AS1 suppressed miR-140-5p expression to upregulate BMP2 via inhibition of miR-140-5p binding to the 3′ UTR of the BMP2 gene; this promotes osteogenic differentiation ().
Paper: Long Noncoding RNA GAS5: A New Factor Involved in Bone Diseases. Zimo Zhou, et al. Front Cell Dev Biol. 2021;9:807419. PMC8826583, F2
Pathway figure: Long Noncoding RNA GAS5: A New Factor Involved in Bone Diseases
